DFFB: innate immunity interactions
Curated in InnateDB. Organism: Homo sapiens.

- APP interacts with DFFB (physical association). protein array, PMID 21832049